Reaction: reduced [NADPH--hemoprotein reductase] + (R)-N-methylcoclaurine + O2 + (S)-N-methylcoclaurine = oxidized [NADPH--hemoprotein reductase] + berbamunine + 2 H2O
Not balanced or not checked.

The same reaction in each source database:
- Rhea: (R)-N-methylcoclaurine + (S)-N-methylcoclaurine + reduced [NADPH--hemoprotein reductase] + O2 = berbamunine + oxidized [NADPH--hemoprotein reductase] + 2 H2O + H(+)

Names: berbamunine synthase
EC numbers: 1.14.19.66 (berbamunine synthase)
Source identifiers: Rhea 23576
MetaNetX MNXR166285
